11-Cis-Retinyl-Esters (cpd21789) in ModelSEED biochemistry

formula C21H29O2R, charge 0; SMILES *C(=O)OC/C=C(C)/C=C\C=C(C)\C=C\C1=C(C)CCCC1(C)C

Synonyms: an 11-cis-retinyl ester

MetaCyc 11-Cis-Retinyl-Esters

Formed in:
- Lecithin + CRPB-11-Cis-Retinol <=> 11-Cis-Retinyl-Esters + 2-Acylglycero-Phosphocholines + Cellular-Retinol-Binding-Proteins (rxn23004, EC 2.3.1.135)
Consumed in:
- H2O + 11-Cis-Retinyl-Esters <=> 11-cis-Retinol + Fatty-Acids (rxn23005, EC 3.1.1.63)